Alcohol-Related Disorders
Organism: Homo sapiens
Source: DisGeNet, disease

Members (5):
ALDH2, CARTPT, CYP2E1, NPR1, NPY